8-[(2S)-2-amino-2-carboxylatoethyl]-5-hydroxy-2H-1,4-benzothiazine-3-carboxylate (cpd32771) in ModelSEED biochemistry

formula C12H11N2O5S, charge -1, mass 295.289; SMILES [NH3+][C@@H](Cc1ccc(O)c2c1SCC(C(=O)[O-])=N2)C(=O)[O-]; InChIKey RQBIFHFSVGODDD-LURJTMIESA-M

MetaCyc CPD-20264

Formed in:
- 2-S-cysteinyldopaquinone => H2O + H+ + 8-[(2S)-2-amino-2-carboxylatoethyl]-5-hydroxy-2H-1,4-benzothiazine-3-carboxylate (rxn41266)
Consumed in:
- 8-[(2S)-2-amino-2-carboxylatoethyl]-5-hydroxy-2H-1,4-benzothiazine-3-carboxylate + 7-[(2S)-2-amino-2-carboxylatoethyl]-5-hydroxy-2H-1,4-benzothiazine-3-carboxylate <=> pheomelanin (rxn41262)